Pathway figure: Preventing T cell exhaustion and enhancing cytotoxicity through metabolic reprogramming
Paper: Current Advances and Challenges in CAR-T Therapy for Hematological and Solid Tumors. Gengtian Zhang, et al. Immunotargets Ther. 2025;14(NA). PMC12212355, F2
Text mining of the figure suggests these Homo sapiens genes: IL10, GZMB, TCF7, BATF, CD28, ADRB2, CA1, ZAP70, GNLY, NR4A1, RASA2, SIRT1

Caption: Preventing T cell exhaustion and enhancing cytotoxicity through metabolic reprogramming. Knockout of regnase-1, overexpressing GLUT1, CARs secreting IL10 and modifying CAR with 4–1BB strongly enhance oxidative phosphorylation, thereby leading to memory phenotype and intensive persistence to T cell exhaustion. Knockout of SIRT1, overexpressing GLUT1 and CD28 domain increase glycolysis and facilitating T cell differentiation. Knockout of RASA2 reinforces fatty acid oxygen, enhancing anti-PD-1 activity. Upregulating the expression of ADRB2 and IL10 inhibit PD-1 as well. Despite energy metabolism, T cell exhaustion can be decreased through the inhibiting SOCE signaling pathway and preventing endoplasmic reticulum stress. Knockout of regnase-1 and roquin-1 simultaneously activate NF-kB pathway, resulting in enhanced cytotoxicity. In addition, knockout of SIRT1 and knockdown of ADRB2 regulate the expression of transcription factors, increasing the level of GzmB and IFN-γ, leading to enhanced cytotoxicity as well. Created in BioRender. Su, S. (2025) https://BioRender.com/3s9395v
